MNXR183947: reaction in the MetaNetX namespace

Reaction: H(+) + 8-[(2S)-2-amino-2-carboxylatoethyl]-5-hydroxy-2H-1,4-benzothiazine-3-carboxylate + H2O = 2-S-cysteinyldopaquinone
Mass and charge balanced.

The same reaction in each source database:
- MetaCyc RXN-18897: 2-S-cysteinyldopaquinone => 8-[(2S)-2-amino-2-carboxylatoethyl]-5-hydroxy-2H-1,4-benzothiazine-3-carboxylate + H2O + H+
- ModelSEED rxn41266: 2-S-cysteinyldopaquinone = H2O + H+ + 8-[(2S)-2-amino-2-carboxylatoethyl]-5-hydroxy-2H-1,4-benzothiazine-3-carboxylate
